Curated chemical-gene interactions, Comparative Toxicogenomics Database
Organism: Cavia

Effects on cell and tissue processes:
- the compound affects leukocyte chemotaxis, in Leukocytes, Mononuclear (PMID 6145764)

Compound: 4,5-Dihydro-1-(3-(trifluoromethyl)phenyl)-1H-pyrazol-3-amine (MeSH D015772)
